Automatic matches of the figure's words to Homo sapiens gene names (unchecked): STAM, PIM1, MTOR

Caption: The JAK-STAT signaling KEGG pathway shows the known interactions within the JAK-STAT signaling cascade.
Paper: Inferring gene and protein interactions using PubMed citations and consensus Bayesian networks. Anthony Deeter, et al. PLoS One. 2017;12(10):e0186004. PMC5648141, F1
Pathway figure: Inferring gene and protein interactions using PubMed citations and consensus Bayesian networks
